Caption: Schematic sagittal section of the brain indicating proposed pathways mediating responses to plasma Ang II and CSF [Na+]. An increase in plasma Ang II or CSF [Na+] enhances neuronal activity in the SFO and OVLT, and this increased activity is relayed to the MnPO and subsequently, to the PVN, leading to increased Ang II release in the PVN (top panel). Enhanced angiotensinergic signaling in the PVN decreases local GABA release and increases local glutamate release. Increased neuronal activity in the PVN is relayed to the rostral ventrolateral medulla (RVLM), activating a similar angiotensinergic signaling pathway. Chronically, increased neuronal activity in the SFO and OVLT is also relayed to the SON, enhancing aldosterone production in magnocellular neurons (bottom panel). Aldosterone release increases production of EO by magnocellular neurons in the SON/mPVN. EO in the pPVN enhances angiotensinergic signaling, further increasing and maintaining sympathetic hyperactivity. The clear area represents the 3rd ventricle filled with CSF. Dotted arrows represent angiotensinergic or glutamatergic excitatory projections. IML, intermediolateral cell column; SNA, sympathetic nerve activity; BP, blood pressure.
Paper: Central neuromodulatory pathways regulating sympathetic activity in hypertension. Alexander Gabor, et al. J Appl Physiol (1985). 2012 Oct 15;113(8):1294-1303. PMC3472484, F3
Pathway figure: Schematic sagittal section of the brain indicating proposed pathways mediating responses to plasma Ang II and CSF [Na+]
